5-hydroxytryptamine receptor 4 (HTR4, UniProt Q13639)

Organism: Homo sapiens

Transport:
Serotonin: Extracellular Space => Cytosol; transporter in Cell Membrane

Reactions it takes part in:
5-hydroxytryptamine receptor 4 + Guanosine triphosphate => 5-hydroxytryptamine receptor 4 + Guanosine diphosphate + Guanine nucleotide-binding protein gamma-beta + Guanine nucleotide-binding protein alpha; catalysed by Guanine nucleotide-binding protein alpha-beta-gamma

Function:
This is one of the several different receptors for 5- hydroxytryptamine (serotonin), a biogenic hormone that functions as a neurotransmitter, a hormone, and a mitogen. The activity of this receptor is mediated by G proteins that stimulate adenylate cyclase